MNXR191171: O-Phospho-L-serine exchange

Reaction: O-phospho-L-serine [side 1] = O-phospho-L-serine [side 2]
Mass and charge balanced. Transport between compartments.
Compounds:
- O-phospho-L-serine (MNXM1094062; chebi:57524), C3H6NO6P, charge -2, SMILES [NH3+][C@@H](COP(=O)([O-])[O-])C(=O)[O-]

The same reaction in each source database:
- BiGG EX_pser__L_e (O-Phospho-L-serine exchange): O-Phospho-L-serine [model boundary] = O-Phospho-L-serine [extracellular]
- BiGG PSERtex (Phospho-L-serine transport via diffusion (extracellular to periplasm)): O-Phospho-L-serine [periplasm] = O-Phospho-L-serine [extracellular]
- BiGG PSERtr (Transport of O-Phospho-L-Serine, Diffusion): O-Phospho-L-serine [extracellular] = O-Phospho-L-serine [cytosol]
- ModelSEED rxn09204 (phospho-L-serine transport via diffusion (extracellular to periplasm); PSERtex; phospho-L-serine transport via diffusion): phosphoserine [inside] = phosphoserine [outside]
- VMH PSERtr: O-Phospho-L-serine [cytosol] => O-Phospho-L-serine [extracellular]
